Pathway: L-valine biosynthesis
Organism: Erythrobacter litoralis (strain HTCC2594)

Class: Amino-acid biosynthesis

Sub-pathway: L-valine from pyruvate
Step 2 of 4: Ketol-acid reductoisomerase (NADP(+)), gene ilvC (ELI_05505), UniProt Q2NAU8, EC 1.1.1.86
  (2R)-2,3-dihydroxy-3-methylbutanoate + NADP(+) = (2S)-2-acetolactate + NADPH + H(+) [RHEA:22068]
  (2R,3R)-2,3-dihydroxy-3-methylpentanoate + NADP(+) = (S)-2-ethyl-2-hydroxy-3-oxobutanoate + NADPH + H(+) [RHEA:13493]
  Cofactors: Mg(2+)
  Function: Involved in the biosynthesis of branched-chain amino acids (BCAA). Catalyzes an alkyl-migration followed by a ketol-acid reduction of (S)-2-acetolactate (S2AL) to yield (R)-2,3-dihydroxy-isovalerate. In the isomerase reaction, S2AL is rearranged via a Mg-dependent methyl migration to produce 3-hydroxy-3-methyl-2-ketobutyrate (HMKB). In the reductase reaction, this 2-ketoacid undergoes a metal-dependent reduction by NADPH to yield (R)-2,3-dihydroxy-isovalerate.
  Evidence for the pathway: by sequence model
